EC 2.6.1.12: alanine--oxo-acid transaminase

Reaction catalysed:
- a 2-oxocarboxylate + L-alanine = an L-alpha-amino acid + pyruvate
Other names: alanine--oxo-acid aminotransferase
Class: Transferases (EC 2.-.-.-) > Transferring nitrogenous groups (EC 2.6.-.-) > Transaminases (EC 2.6.1.-)
Rhea reactions: a 2-oxocarboxylate + L-alanine = an L-alpha-amino acid + pyruvate (RHEA:19953)
